LNX2
Organism: Homo sapiens
Identifier: Q8N448
Protein name: Ligand of Numb protein X 2

Regulation collected from pathway and interaction resources:
BIRC6+RPS27A complex activates LNX2 [SIGNOR; PMID 34199813]
BIRC6+UBA52 complex activates LNX2 [SIGNOR; PMID 34199813]
BIRC6+UBB complex activates LNX2 [SIGNOR; PMID 34199813]
BIRC6+UBC complex activates LNX2 [SIGNOR; PMID 34199813]
RPS27A+UBE2A complex activates LNX2 [SIGNOR; PMID 34199813]
RPS27A+UBE2B complex activates LNX2 [SIGNOR; PMID 34199813]
RPS27A+UBE2C complex activates LNX2 [SIGNOR; PMID 34199813]
RPS27A+UBE2D1 complex activates LNX2 [SIGNOR; PMID 34199813]
RPS27A+UBE2D2 complex activates LNX2 [SIGNOR; PMID 34199813]
RPS27A+UBE2D3 complex activates LNX2 [SIGNOR; PMID 34199813]
RPS27A+UBE2D4 complex activates LNX2 [SIGNOR; PMID 34199813]
RPS27A+UBE2E1 complex activates LNX2 [SIGNOR; PMID 34199813]
RPS27A+UBE2E2 complex activates LNX2 [SIGNOR; PMID 34199813]
RPS27A+UBE2E3 complex activates LNX2 [SIGNOR; PMID 34199813]
RPS27A+UBE2G1 complex activates LNX2 [SIGNOR; PMID 34199813]
RPS27A+UBE2G2 complex activates LNX2 [SIGNOR; PMID 34199813]
RPS27A+UBE2H complex activates LNX2 [SIGNOR; PMID 34199813]
RPS27A+UBE2I complex activates LNX2 [SIGNOR; PMID 34199813]
RPS27A+UBE2J1 complex activates LNX2 [SIGNOR; PMID 34199813]
RPS27A+UBE2J2 complex activates LNX2 [SIGNOR; PMID 34199813]
RPS27A+UBE2K complex activates LNX2 [SIGNOR; PMID 34199813]
RPS27A+UBE2L3 complex activates LNX2 [SIGNOR; PMID 34199813]
RPS27A+UBE2L5 complex activates LNX2 [SIGNOR; PMID 34199813]
RPS27A+UBE2L6 complex activates LNX2 [SIGNOR; PMID 34199813]
RPS27A+UBE2M complex activates LNX2 [SIGNOR; PMID 34199813]
RPS27A+UBE2N complex activates LNX2 [SIGNOR; PMID 34199813]
RPS27A+UBE2NL complex activates LNX2 [SIGNOR; PMID 34199813]
RPS27A+UBE2Q1 complex activates LNX2 [SIGNOR; PMID 34199813]
RPS27A+UBE2Q2 complex activates LNX2 [SIGNOR; PMID 34199813]
RPS27A+UBE2R2 complex activates LNX2 [SIGNOR; PMID 34199813]
RPS27A+UBE2S complex activates LNX2 [SIGNOR; PMID 34199813]
RPS27A+UBE2T complex activates LNX2 [SIGNOR; PMID 34199813]
RPS27A+UBE2U complex activates LNX2 [SIGNOR; PMID 34199813]
RPS27A+UBE2V1 complex activates LNX2 [SIGNOR; PMID 34199813]
RPS27A+UBE2V2 complex activates LNX2 [SIGNOR; PMID 34199813]
RPS27A+UBE2W complex activates LNX2 [SIGNOR; PMID 34199813]
RPS27A+UBE2Z complex activates LNX2 [SIGNOR; PMID 34199813]
UBA52+UBE2A complex activates LNX2 [SIGNOR; PMID 34199813]
UBA52+UBE2B complex activates LNX2 [SIGNOR; PMID 34199813]
UBA52+UBE2C complex activates LNX2 [SIGNOR; PMID 34199813]
UBA52+UBE2D1 complex activates LNX2 [SIGNOR; PMID 34199813]
UBA52+UBE2D2 complex activates LNX2 [SIGNOR; PMID 34199813]
UBA52+UBE2D3 complex activates LNX2 [SIGNOR; PMID 34199813]
UBA52+UBE2D4 complex activates LNX2 [SIGNOR; PMID 34199813]
UBA52+UBE2E1 complex activates LNX2 [SIGNOR; PMID 34199813]
UBA52+UBE2E2 complex activates LNX2 [SIGNOR; PMID 34199813]
UBA52+UBE2E3 complex activates LNX2 [SIGNOR; PMID 34199813]
UBA52+UBE2G1 complex activates LNX2 [SIGNOR; PMID 34199813]
UBA52+UBE2G2 complex activates LNX2 [SIGNOR; PMID 34199813]
UBA52+UBE2H complex activates LNX2 [SIGNOR; PMID 34199813]
UBA52+UBE2I complex activates LNX2 [SIGNOR; PMID 34199813]
UBA52+UBE2J1 complex activates LNX2 [SIGNOR; PMID 34199813]
UBA52+UBE2J2 complex activates LNX2 [SIGNOR; PMID 34199813]
UBA52+UBE2K complex activates LNX2 [SIGNOR; PMID 34199813]
UBA52+UBE2L3 complex activates LNX2 [SIGNOR; PMID 34199813]
UBA52+UBE2L5 complex activates LNX2 [SIGNOR; PMID 34199813]
UBA52+UBE2L6 complex activates LNX2 [SIGNOR; PMID 34199813]
UBA52+UBE2M complex activates LNX2 [SIGNOR; PMID 34199813]
UBA52+UBE2N complex activates LNX2 [SIGNOR; PMID 34199813]
UBA52+UBE2NL complex activates LNX2 [SIGNOR; PMID 34199813]
UBA52+UBE2Q1 complex activates LNX2 [SIGNOR; PMID 34199813]
UBA52+UBE2Q2 complex activates LNX2 [SIGNOR; PMID 34199813]
UBA52+UBE2R2 complex activates LNX2 [SIGNOR; PMID 34199813]
UBA52+UBE2S complex activates LNX2 [SIGNOR; PMID 34199813]
UBA52+UBE2T complex activates LNX2 [SIGNOR; PMID 34199813]
UBA52+UBE2U complex activates LNX2 [SIGNOR; PMID 34199813]
UBA52+UBE2V1 complex activates LNX2 [SIGNOR; PMID 34199813]
UBA52+UBE2V2 complex activates LNX2 [SIGNOR; PMID 34199813]
UBA52+UBE2W complex activates LNX2 [SIGNOR; PMID 34199813]
UBA52+UBE2Z complex activates LNX2 [SIGNOR; PMID 34199813]
UBB+UBE2A complex activates LNX2 [SIGNOR; PMID 34199813]
UBB+UBE2B complex activates LNX2 [SIGNOR; PMID 34199813]
UBB+UBE2C complex activates LNX2 [SIGNOR; PMID 34199813]
UBB+UBE2D1 complex activates LNX2 [SIGNOR; PMID 34199813]
UBB+UBE2D2 complex activates LNX2 [SIGNOR; PMID 34199813]
UBB+UBE2D3 complex activates LNX2 [SIGNOR; PMID 34199813]
UBB+UBE2D4 complex activates LNX2 [SIGNOR; PMID 34199813]
UBB+UBE2E1 complex activates LNX2 [SIGNOR; PMID 34199813]
UBB+UBE2E2 complex activates LNX2 [SIGNOR; PMID 34199813]
UBB+UBE2E3 complex activates LNX2 [SIGNOR; PMID 34199813]
UBB+UBE2G1 complex activates LNX2 [SIGNOR; PMID 34199813]
UBB+UBE2G2 complex activates LNX2 [SIGNOR; PMID 34199813]
UBB+UBE2H complex activates LNX2 [SIGNOR; PMID 34199813]
UBB+UBE2I complex activates LNX2 [SIGNOR; PMID 34199813]
UBB+UBE2J1 complex activates LNX2 [SIGNOR; PMID 34199813]
UBB+UBE2J2 complex activates LNX2 [SIGNOR; PMID 34199813]
UBB+UBE2K complex activates LNX2 [SIGNOR; PMID 34199813]
UBB+UBE2L3 complex activates LNX2 [SIGNOR; PMID 34199813]
UBB+UBE2L5 complex activates LNX2 [SIGNOR; PMID 34199813]
UBB+UBE2L6 complex activates LNX2 [SIGNOR; PMID 34199813]
UBB+UBE2M complex activates LNX2 [SIGNOR; PMID 34199813]
UBB+UBE2N complex activates LNX2 [SIGNOR; PMID 34199813]
UBB+UBE2NL complex activates LNX2 [SIGNOR; PMID 34199813]
UBB+UBE2Q1 complex activates LNX2 [SIGNOR; PMID 34199813]
UBB+UBE2Q2 complex activates LNX2 [SIGNOR; PMID 34199813]
UBB+UBE2R2 complex activates LNX2 [SIGNOR; PMID 34199813]
UBB+UBE2S complex activates LNX2 [SIGNOR; PMID 34199813]
UBB+UBE2T complex activates LNX2 [SIGNOR; PMID 34199813]
UBB+UBE2U complex activates LNX2 [SIGNOR; PMID 34199813]
UBB+UBE2V1 complex activates LNX2 [SIGNOR; PMID 34199813]
UBB+UBE2V2 complex activates LNX2 [SIGNOR; PMID 34199813]
UBB+UBE2W complex activates LNX2 [SIGNOR; PMID 34199813]
UBB+UBE2Z complex activates LNX2 [SIGNOR; PMID 34199813]
UBC+UBE2A complex activates LNX2 [SIGNOR; PMID 34199813]
UBC+UBE2B complex activates LNX2 [SIGNOR; PMID 34199813]
UBC+UBE2C complex activates LNX2 [SIGNOR; PMID 34199813]
UBC+UBE2D1 complex activates LNX2 [SIGNOR; PMID 34199813]
UBC+UBE2D2 complex activates LNX2 [SIGNOR; PMID 34199813]
UBC+UBE2D3 complex activates LNX2 [SIGNOR; PMID 34199813]
UBC+UBE2D4 complex activates LNX2 [SIGNOR; PMID 34199813]
UBC+UBE2E1 complex activates LNX2 [SIGNOR; PMID 34199813]
UBC+UBE2E2 complex activates LNX2 [SIGNOR; PMID 34199813]
UBC+UBE2E3 complex activates LNX2 [SIGNOR; PMID 34199813]
UBC+UBE2G1 complex activates LNX2 [SIGNOR; PMID 34199813]
UBC+UBE2G2 complex activates LNX2 [SIGNOR; PMID 34199813]
UBC+UBE2H complex activates LNX2 [SIGNOR; PMID 34199813]
UBC+UBE2I complex activates LNX2 [SIGNOR; PMID 34199813]
UBC+UBE2J1 complex activates LNX2 [SIGNOR; PMID 34199813]
UBC+UBE2J2 complex activates LNX2 [SIGNOR; PMID 34199813]
UBC+UBE2K complex activates LNX2 [SIGNOR; PMID 34199813]
UBC+UBE2L3 complex activates LNX2 [SIGNOR; PMID 34199813]
UBC+UBE2L5 complex activates LNX2 [SIGNOR; PMID 34199813]
UBC+UBE2L6 complex activates LNX2 [SIGNOR; PMID 34199813]
UBC+UBE2M complex activates LNX2 [SIGNOR; PMID 34199813]
UBC+UBE2N complex activates LNX2 [SIGNOR; PMID 34199813]
UBC+UBE2NL complex activates LNX2 [SIGNOR; PMID 34199813]
UBC+UBE2Q1 complex activates LNX2 [SIGNOR; PMID 34199813]
UBC+UBE2Q2 complex activates LNX2 [SIGNOR; PMID 34199813]
UBC+UBE2R2 complex activates LNX2 [SIGNOR; PMID 34199813]
UBC+UBE2S complex activates LNX2 [SIGNOR; PMID 34199813]
UBC+UBE2T complex activates LNX2 [SIGNOR; PMID 34199813]
UBC+UBE2U complex activates LNX2 [SIGNOR; PMID 34199813]
UBC+UBE2V1 complex activates LNX2 [SIGNOR; PMID 34199813]
UBC+UBE2V2 complex activates LNX2 [SIGNOR; PMID 34199813]
UBC+UBE2W complex activates LNX2 [SIGNOR; PMID 34199813]
UBC+UBE2Z complex activates LNX2 [SIGNOR; PMID 34199813]
Binding partners, no direction known: LNX1 [HPRD, SPIKE; PMID 11922143, 16713569]; LNX2 [HINT, Lit-BM-17; PMID 26451611, 27926732, 35283834]

Intercellular roles and location: intracellular